MNXR201628: reaction in the MetaNetX namespace

Reaction: PMF [side 1] + L-alanyl-L-leucyl-L-alanine [side 1] = PMF [side 2] + L-alanyl-L-leucyl-L-alanine [side 2]
Mass and charge balanced. Transport between compartments.

The same reaction in each source database:
- Rhea 71723: L-alanyl-L-leucyl-L-alanine(out) + H(+)(out) = L-alanyl-L-leucyl-L-alanine(in) + H(+)(in)
